Brain development enabled by vrk1 Drer
Organism: Danio rerio
Type: Gene Ontology causal activity model

Activities:
1. activity of vrk1 [mutant phenotype: PMID 37429068]
   is causally upstream of or within brain development [mutant phenotype: PMID 37429068]
2. activity of vrk1 [mutant phenotype: PMID 37429068]
   is causally upstream of or within heterochromatin formation [mutant phenotype: PMID 37429068]
3. activity of vrk1 [mutant phenotype: PMID 37429068]
   is causally upstream of or within nuclear envelope organization [mutant phenotype: PMID 37429068]

Gene products: vrk1